MNXR206654: reaction in the MetaNetX namespace

Reaction: FADH2 + 2 H(+) + 4(R),8-dimethyl-trans-2-nonenoyl-CoA = FAD + 4(R),8-dimethyl-nonanoyl-CoA
Mass and charge balanced.
Compounds:
- FADH2 (MNXM1105762; chebi:58307), C27H33N9O15P2, charge -2, SMILES CC1=CC2=C(C=C1C)N(C[C@H](O)[C@H](O)[C@H](O)COP(=O)([O-])OP(=O)([O-])OC[C@H]1O[C@@H](N3C=NC4=C3N=CN=C4N)[C@H](O)[C@@H]1O)C1=C(N2)C(=O)NC(=O)N1
- H(+) (MNXM1; mnx:PROTON), H, charge 1, SMILES [H+]
- 4(R),8-dimethyl-trans-2-nonenoyl-CoA (MNXM744499; vmhM:CE4806), C32H50N7O17P3S, charge -4, SMILES CC(C)CCC[C@H](C)/C=C/C(=O)SCCN=C([O-])CCN=C([O-])[C@@H](O)C(C)(C)COP(=O)(O)OP(=O)(O)OC[C@@H]1O[C@H](N2C=NC3=C(N)N=CN=C32)[C@@H](O)[C@H]1OP(=O)([O-])[O-]
- FAD (MNXM1364149; chebi:57692), C27H33N9O15P2, charge 0, SMILES CC1=CC2=C(C=C1C)N(C[C@H](O)[C@H](O)[C@H](O)COP(=O)(O)OP(=O)(O)OC[C@H]1O[C@@H](N3C=NC4=C3N=CN=C4N)[C@H](O)[C@@H]1O)C1=NC(=O)NC(=O)C1=N2
- 4(R),8-dimethyl-nonanoyl-CoA (MNXM1560344; vmhM:CE4805), C32H52N7O17P3S, charge -4, SMILES CC(C)CCC[C@H](C)CCC(=O)SCCN=C([O-])CCN=C([O-])[C@@H](O)C(C)(C)COP(=O)(O)OP(=O)(O)OC[C@@H]1O[C@H](N2C=NC3=C(N)N=CN=C32)[C@@H](O)[C@H]1OP(=O)([O-])[O-]

The same reaction in each source database:
- VMH RE3184M: Flavin adenine dinucleotide oxidized + 4(R),8-dimethyl-nonanoyl-CoA => Flavin adenine dinucleotide reduced + 4(R),8-dimethyl-trans-2-nonenoyl-CoA
